Mevalonate pathway in PDAC: key enzymes, metabolites, and therapeutic targets
Mevalonate pathway in pancreatic ductal adenocarcinoma: Mechanisms driving metabolic and cellular plasticity. Jenna N. Duttenhefner, et al. Cancer Pathog Ther. 2026 Mar;4(2). PMC12804131, F1

The mevalonate pathway in PDAC: key enzymes, metabolites, and therapeutic targets. The pathway begins with the condensation of two acetyl-CoA molecules to form acetoacetyl-CoA, followed by the synthesis of HMG-CoA synthesis. HMGCR catalyzes the rate-limiting step, converting HMG-CoA to mevalonate. This pathway produces key metabolites, including FPP and GGPP, which are essential for protein prenylation, as well as cholesterol and other downstream derivatives such as steroid hormones, bile acids, and vitamin D. Farnesylated and geranylgeranylated proteins support essential cellular processes, including membrane localization and cellular signaling. Dashed arrows represent multiple steps in the pathway. Several inhibitors targeting this pathway are shown in red. SREBP activation (green) upregulates the expression of mevalonate pathway genes, including HMGCR, MK, and other crucial mevalonate pathway enzymes. ACAT: Acetyl-CoA acetyltransferase; CoA: Coenzyme A; DMAPP: Dimethylallyl pyrophosphate; FDPS: Farnesyl diphosphate synthase; FPP: Farnesyl pyrophosphate; FTIs: Farnesyltransferase inhibitors; GGDPS: Geranylgeranyl diphosphate synthase; GGPP: Geranylgeranyl pyrophosphate; GGTIs: Geranylgeranyltransferase inhibitors; GPP: Geranyl pyrophosphate; HMG-CoA: 3-hydroxy-3-methyl-glutaryl-CoA; HMGCR: HMG-CoA reductase; IPP: Isopentenyl pyrophosphate; M-5-P: Mevalonate-5-phosphate; M-5-PP: Mevalonate-5-pyrophosphate; MK: Mevalonate kinase; MVD: Mevalonate diphosphate decarboxylase; PDAC: Pancreatic ductal adenocarcinoma; PMK: phosphomevalonate kinase; SREBP: Sterol regulatory element-binding protein

Possible Homo sapiens genes, matched automatically to the figure's text: HMGCR, MVD, FDPS
